L-lysine biosynthesis via DAP pathway in Shewanella pealeana (strain ATCC 700345 / ANG-SQ1)

Class: Amino-acid biosynthesis

Sub-pathway: (S)-tetrahydrodipicolinate from L-aspartate
Step 3 of 4: 4-hydroxy-tetrahydrodipicolinate synthase, gene dapA (Spea_1980), UniProt A8H415, EC 4.3.3.7
  L-aspartate 4-semialdehyde + pyruvate = (2S,4S)-4-hydroxy-2,3,4,5-tetrahydrodipicolinate + H2O + H(+) [RHEA:34171]
  Location: Cytoplasm
  Evidence for the pathway: by sequence model
Step 4 of 4: 4-hydroxy-tetrahydrodipicolinate reductase, gene dapB (Spea_3076), UniProt A8H756, EC 1.17.1.8
  (S)-2,3,4,5-tetrahydrodipicolinate + NAD(+) + H2O = (2S,4S)-4-hydroxy-2,3,4,5-tetrahydrodipicolinate + NADH + H(+) [RHEA:35323]
  (S)-2,3,4,5-tetrahydrodipicolinate + NADP(+) + H2O = (2S,4S)-4-hydroxy-2,3,4,5-tetrahydrodipicolinate + NADPH + H(+) [RHEA:35331]
  Location: Cytoplasm
  Evidence for the pathway: by sequence model

Sub-pathway: LL-2,6-diaminopimelate from (S)-tetrahydrodipicolinate (succinylase route)
Step 1 of 3: 2,3,4,5-tetrahydropyridine-2,6-dicarboxylate N-succinyltransferase, gene dapD (Spea_2888), UniProt A8H6L9, EC 2.3.1.117
  (S)-2,3,4,5-tetrahydrodipicolinate + succinyl-CoA + H2O = (S)-2-succinylamino-6-oxoheptanedioate + CoA [RHEA:17325]
  Location: Cytoplasm
  Evidence for the pathway: by sequence model
Step 3 of 3: Succinyl-diaminopimelate desuccinylase, gene dapE (Spea_1991), UniProt A8H424, EC 3.5.1.18
  N-succinyl-(2S,6S)-2,6-diaminopimelate + H2O = (2S,6S)-2,6-diaminopimelate + succinate [RHEA:22608]
  Cofactors: Zn(2+), Co(2+)
  Function: Catalyzes the hydrolysis of N-succinyl-L,L-diaminopimelic acid (SDAP), forming succinate and LL-2,6-diaminopimelate (DAP), an intermediate involved in the bacterial biosynthesis of lysine and meso-diaminopimelic acid, an essential component of bacterial cell walls.
  Evidence for the pathway: by sequence model
